Carnitine-Acylcarnitine Translocase Deficiency
Source: PathBank, through Pathway Commons. Organism: Homo sapiens.
Genes (10): ABCD1, ABCD2, ACSL1, CPT2, CRAT, CROT, PEX11G, PEX13, PEX14, SLC25A20
Small molecules (10): (R)-carnitine; Coenzyme A; O-acetylcarnitine; acetyl-CoA; dodecanoic acid; hexacosanoic acid; hexacosanoyl-CoA(4-); lauroyl-CoA; tetracosanoic acid; tetracosanoyl-CoA
Pathway Commons derived these pairs by rule from the database's reactions. Any PMIDs belong to those reactions, and may not test the pair.

Network:
ACSL1 catalyses a step that precedes the step catalysed by ABCD1 [PMID 1531127, 15292367, 17039367, 18854420]; ABCD2 [PMID 15292367, 17039367, 18854420].
CPT2 catalyses a step that precedes the step catalysed by CRAT [PMID 1528846, 1988962, 3759988, 11257506, 11274214, 12526798].
CRAT catalyses a step that precedes the step catalysed by CPT2 [PMID 1528846, 1988962, 3759988, 11257506, 11274214, 12526798]; PEX13, PEX14.
CROT catalyses a step that precedes the step catalysed by CPT2 [PMID 1528846, 10486279]; CRAT [PMID 2005, 7654220, 7829107, 11356164, 15060085, 15464416 and 1 more]; PEX11G.
PEX11G catalyses a step that precedes the step catalysed by CPT2, SLC25A20.
Each of PEX13, PEX14 catalyses a step that precedes the step catalysed by SLC25A20.
Coenzyme A is consumed under control of ACSL1, CPT2.
Each of acetyl-CoA, O-acetylcarnitine is consumed under control of CRAT.
lauroyl-CoA is consumed under control of CROT.
(R)-carnitine is consumed under control of CRAT [PMID 3759988, 7654220, 7829107, 11257506, 12526798, 15464416].
Each of tetracosanoic acid, hexacosanoic acid is consumed under control of ACSL1.
dodecanoic acid is consumed under control of CPT2.
Coenzyme A is used to produce (R)-carnitine, hexacosanoyl-CoA(4-), lauroyl-CoA, tetracosanoyl-CoA.
acetyl-CoA is used to produce Coenzyme A, O-acetylcarnitine.
lauroyl-CoA is used to produce Coenzyme A, dodecanoic acid.
(R)-carnitine is used to produce Coenzyme A, O-acetylcarnitine, acetyl-CoA.
tetracosanoic acid is used to produce tetracosanoyl-CoA.
dodecanoic acid is used to produce (R)-carnitine, lauroyl-CoA.
hexacosanoic acid is used to produce hexacosanoyl-CoA(4-).
O-acetylcarnitine is used to produce Coenzyme A, acetyl-CoA.
ACSL1 controls production of tetracosanoyl-CoA [PMID 15292367]; hexacosanoyl-CoA(4-).
CPT2 controls production of lauroyl-CoA; (R)-carnitine [PMID 44, 1528846, 1988962, 3955080, 7551818, 7977144 and 31 more].
CRAT controls production of Coenzyme A, acetyl-CoA; O-acetylcarnitine [PMID 12526798].
CROT controls production of Coenzyme A, dodecanoic acid.
Coenzyme A reacts with dodecanoic acid, hexacosanoic acid, tetracosanoic acid.
acetyl-CoA reacts with (R)-carnitine.
(R)-carnitine reacts with O-acetylcarnitine.
Each of ABCD1, ABCD2 controls transport of the chemical tetracosanoyl-CoA [PMID 17039367, 18854420]; hexacosanoyl-CoA(4-).
PEX11G controls transport of the chemical dodecanoic acid.
Each of PEX13, PEX14 controls transport of the chemical O-acetylcarnitine.
SLC25A20 controls transport of the chemical O-acetylcarnitine, dodecanoic acid.
Found in complexes with one another: ABCD1, ABCD2.
Found in complexes with one another: PEX13, PEX14.